MNXR169072: reaction in the MetaNetX namespace

Reaction: acetyl-CoA + L-methionine sulfone = N-acetyl-L-methionine sulfone + H(+) + CoA
Mass and charge balanced.

The same reaction in each source database:
- Rhea 47656: L-methionine sulfone + acetyl-CoA = N-acetyl-L-methionine sulfone + CoA + H(+)
